Reaction: H2O + N-Formyl-Nle-Leu-NH2 <-> Formate + Nle-Leu-NH2 (SABIO-RK)
MetaNetX Reaction: MNXR131986

Arabidopsis thaliana: peptide deformylase (EC 3.5.1.88), PDF1A (Q9FV53). Source: Distinctive features of the two classes of eukaryotic peptide deformylases (PMID 11733990).
  - N-Formyl-Nle-Leu-NH2 + H2O => Nle-Leu-NH2 + Formate; cofactor Zn2+; rate law Michaelis-Menten; recombinant; pH 7.5, 37 °C; Km(N-Formyl-Nle-Leu-NH2) 0.00079 ± 0.00018 M, kcat 0.36 ± 0.04 s^-1